Arid3c (MGI:MGI:3650624)
Organism: Mus musculus
Type: Gene Ontology causal activity model

Annotated activities:
- Arid3c has chromatin binding [direct assay: PMID 21955986]
- Arid3c acts causally upstream of or within positive regulation of transcription by RNA polymerase II [genetic interaction: PMID 21955986]
- Arid3c has protein binding; input Arid3a [physical interaction: PMID 21955986]
Other statements:
- Arid3c (located in cytoplasm) [direct assay: PMID 21955986]
- Arid3c (located in membrane raft) [sequence orthology: GO_REF:0000008]
- Arid3c (located in nucleus) [direct assay: PMID 21955986]